Scheme of the KEGG pathway for nitrogen metabolism
Combined genomic and phenomic analyses reveals multifunctionality of Paenibacillus polymyxa K16 for plant’s nutrition, growth and health. Francesco Vitali, et al. Sci Rep. 2025;15(NA). PMC12480460, F3

Scheme of the KEGG pathway for nitrogen metabolism. (A) and sulfur metabolism (B) with annotation of both presence/absence of the relevant gene in the genome of the Paenibacillus polymyxa K16 and its metabolic activity. Genes are represented by rectangles (green coloration imply its presence in K16 genome); metabolic compounds are represented by circles (darker shades of purple indicate higher AV)
